Organism: Pneumocystis carinii

Member: Elongation factor 3, gene TEF3, UniProt P29551, EC 3.6.4.-
  ATP + H2O = ADP + phosphate + H(+) [RHEA:13065]
  Location: Cytoplasm
  Function: Ribosome-dependent ATPase that functions in cytoplasmic translation elongation (By similarity). Required for the ATP-dependent release of deacylated tRNA from the ribosomal E-site during protein biosynthesis (By similarity). Stimulates the eEF1A-dependent binding of aminoacyl-tRNA to the ribosomal A-site, which has reduced affinity for tRNA as long as the E-site is occupied (By similarity). Assists translation termination by stimulating the release of nascent protein from the ribosome by release factors (By similarity).
  Evidence for the pathway: curator inference

Pathway: polypeptide chain elongation (protein biosynthesis) in Pneumocystis carinii.
